# 4'-phospho-dehydrooxetanocin synthase
KEGG ortholog K27872
Symbol: oxsB
EC: 5.3.99.13
